Ap1m2 (MGI:MGI:1336974)
Organism: Mus musculus
Type: Gene Ontology causal activity model

Annotated activities:
- Ap1m2 acts causally upstream of or within vesicle-mediated transport [author statement supported by traceable reference: PMID 9714600]
- Ap1m2 acts causally upstream of or within intracellular protein transport [author statement supported by traceable reference: PMID 9714600]
Other statements:
- Ap1m2 (located in trans-Golgi network) [author statement supported by traceable reference: PMID 9714600]